# isomultiflorenol synthase
EC 5.4.99.36
Class: Isomerases > Intramolecular transferases > Transferring other groups
Systematic name: (3S)-2,3-epoxy-2,3-dihydrosqualenee mutase (cyclizing, isomultiflorenol-forming)
Also called: LcIMS1; (S)-2,3-epoxysqualene mutase (cyclizing, isomultiflorenol-forming)

Reaction:
- (3S)-2,3-epoxy-2,3-dihydrosqualene = isomultiflorenol

Reactions in KEGG:
- (S)-2,3-Epoxysqualene <=> Isomultiflorenol (R09711)

Substrates:
- (3S)-2,3-epoxy-2,3-dihydrosqualene

Products:
- isomultiflorenol

Pathways:
- Sesquiterpenoid and triterpenoid biosynthesis (map00909)

Orthologs:
- isomultiflorenol synthase (IMS1, K15820)

History:
- EC 5.4.99.36 created 2011

References:
- Hayashi H et al. Molecular cloning and characterization of isomultiflorenol synthase, a new triterpene synthase from Luffa cylindrica, involved in biosynthesis of bryonolic acid. Eur J Biochem 268:6311-7 (2001) PMID:11733028
